Reaction: L-leucine [side 1] = L-leucine [side 2]
Mass and charge balanced. Transport between compartments.
Compounds:
- L-leucine (MNXM1106761; chebi:57427), C6H13NO2, charge 0, SMILES CC(C)C[C@H]([NH3+])C(=O)[O-]

The same reaction in each source database:
- BiGG: L-Leucine [model boundary] = L-Leucine [extracellular]
- BiGG: L-Leucine [mitochondrion] = L-Leucine [cytosol]
- BiGG: L-Leucine [cytosol] = L-Leucine [extracellular]
- BiGG: L-Leucine [periplasm] = L-Leucine [extracellular]
- BiGG: L-Leucine [model boundary] = L-Leucine [cytosol]
- MetaCyc: L-leucine [outside] => L-leucine [inside]
- Rhea: L-leucine(in) = L-leucine(out)
- SABIO-RK: L-Leucine [inside] <=> L-Leucine [outside]
- SABIO-RK: Leucine [inside] <=> Leucine [outside]
- ModelSEED: L-Leucine [inside] = L-Leucine [outside]
- ModelSEED: L-Leucine [outside] = L-Leucine [inside]
- VMH: L-leucine [extracellular] => L-leucine [periplasm]
- VMH: L-leucine [cytosol] => L-leucine [mitochondrion]
- VMH: L-leucine [extracellular] => L-leucine [cytosol]
- VMH: L-leucine [periplasm] => L-leucine [cytosol]
- VMH: L-leucine [lysosome] => L-leucine [cytosol]

Names: L-Leucine exchange; Leucine mitochondrial transport; L-leucine transport via diffusion; L-leucine transport via diffusion (extracellular to periplasm); Sink leu L; EX_leu_L_e; LEUtex; RXN66-447.ce; TR_met949_c_r; TR_met949_c_p

Source identifiers: BiGG EX_leu__L_e, BiGG LEUt5m, BiGG LEUtec, BiGG LEUtex, BiGG SK_leu__L_c, MetaCyc RXN66-447, Rhea 73011, SABIO-RK 13056, SABIO-RK 14852, ModelSEED rxn08786, ModelSEED rxn11003, ModelSEED rxn33827, ModelSEED rxn33828, VMH LEU_Ltex, VMH LEUt5m, VMH LEUtec, VMH LEUtecpp, VMH r1068
MetaNetX MNXR191139
